Resolution of D-loop Structures through Synthesis-Dependent Strand Annealing (SDSA)

Organism: Homo sapiens
Source: Reactome R-HSA-5693554; GO: double-strand break repair via synthesis-dependent strand annealing (GO:0045003)

In the synthesis-dependent strand-annealing (SDSA) model of D-loop resolution, D-loop strands extended by DNA repair synthesis dissociate from their sister chromatid complements and reanneal with their original complementary strands, resulting in non-crossover products (Mitchel et al. 2010). SDSA is promoted by the DNA helicase RTEL1 (Barber et al. 2008, Uringa et al. 2012). Additional DNA synthesis occurs to fill the remaining single strand gap present in the reannealed DNA duplex. DNA polymerase alpha has been implicated in this late step of DNA repair synthesis (Levy et al. 2009), although RTEL1-mediated recruitment of PCNA-bound DNA polymerases may also be involved (Vannier et al. 2013). The remaining single strand nicks are closed by DNA ligases, possibly LIG1 or LIG3 (Mortusewicz et al. 2006, Puebla-Osorio et al. 2006).
Evidence (PubMed): 16855289, 18957201, 24115439, 20417600, 19305001, 22593209, 16648486

Parent pathway: Resolution of D-Loop Structures

Steps in order:

(1) D-loop dissociation and strand annealing
Extended D-Loop:p-MRN:p-S1981,Ac-K3016-ATM:KAT5:EXO1,DNA2:BLM,WRN:p-S990,Ac-K1249-BRIP1:p-BRCA1-C complex:PALB2:p-T3387-BRCA2:SEM1:p-T309-RAD51:RAD51AP1:CX3 complex [nucleoplasm] + ATP [nucleoplasm] + H2O [nucleoplasm] => p-S990,Ac-K1249-BRIP1 [nucleoplasm] + ADP [nucleoplasm] + RAD51AP1 [nucleoplasm] + ss-gap-reannealed DNA [nucleoplasm] + Sister Chromatid [chromosome] + p-MRN [nucleoplasm] + CX3 complex [nucleoplasm] + p-5S-BRCA1:p-2T-BARD1 [nucleoplasm] + p-S327,T847,T859-RBBP8 homotetramer [nucleoplasm] + BCDX2 complex [nucleoplasm] + PALB2 [nucleoplasm] + KAT5 [nucleoplasm] + EXO1,DNA2:BLM,WRN [nucleoplasm] + Pi [nucleoplasm] + SEM1:p-T3387-BRCA2:p-T309-RAD51 complex [nucleoplasm] + p-S1981,Ac-K3016-ATM [nucleoplasm]
Enzyme or catalyst: RTEL1 [nucleoplasm], DNA helicase activity (EC 3.6.4.12)
Following repair synthesis, the extended D-loop strands may disassociate from their sister chromatid complements and reanneal with their original complementary strands. A DNA helicase RTEL1 disrupts preformed D-loops and promotes synthesis-dependent strand annealing, yielding non-crossover products and preventing excessive recombination between mitotic sister chromatids (Barber et al. 2008, Uringa et al. 2012).
Where:
  Extended D-Loop:p-MRN:p-S1981,Ac-K3016-ATM:KAT5:EXO1,DNA2:BLM,WRN:p-S990,Ac-K1249-BRIP1:p-BRCA1-C complex:PALB2:p-T3387-BRCA2:SEM1:p-T309-RAD51:RAD51AP1:CX3 complex = complex of Extended D-Loop:p-MRN:p-S1981,Ac-K3016-ATM:KAT5:EXO1,DNA2:BLM,WRN:p-S990,Ac-K1249-BRIP1:p-BRCA1-C complex:PALB2:p-T3387-BRCA2:SEM1:p-T309-RAD51:RAD51AP1, CX3 complex
  Extended D-Loop:p-MRN:p-S1981,Ac-K3016-ATM:KAT5:EXO1,DNA2:BLM,WRN:p-S990,Ac-K1249-BRIP1:p-BRCA1-C complex:PALB2:p-T3387-BRCA2:SEM1:p-T309-RAD51:RAD51AP1 = complex of p-S990,Ac-K1249-BRIP1, KAT5, BRCA1-C complex:PALB2:p-T3387-BRCA2:SEM1:p-T309-RAD51:RAD51AP1, Extended D-loop, p-MRN, EXO1,DNA2:BLM,WRN, p-S1981,Ac-K3016-ATM, BCDX2 complex
  p-S990,Ac-K1249-BRIP1: with O-phospho-L-serine at 990, N6-acetyl-L-lysine at 1249
  BRCA1-C complex:PALB2:p-T3387-BRCA2:SEM1:p-T309-RAD51:RAD51AP1 = complex of BRCA1-C complex, RAD51AP1, SEM1:p-T3387-BRCA2:p-T309-RAD51 complex, PALB2
  BRCA1-C complex = complex of p-5S-BRCA1:p-2T-BARD1, p-S327,T847,T859-RBBP8 homotetramer
  p-5S-BRCA1:p-2T-BARD1 = any of p-S988,S1387,S1423,S1457,S1524-BRCA1:p-T714,T734-BARD1, K6PolyUb,p-5S-BRCA1:K6PolyUb,p-2T-BARD1
  p-S988,S1387,S1423,S1457,S1524-BRCA1:p-T714,T734-BARD1 = complex of p-T714,T734-BARD1, p-5S-BRCA1
  p-T714,T734-BARD1: with O-phospho-L-threonine at 714, O-phospho-L-threonine at 734
  p-5S-BRCA1: with O-phospho-L-serine at 988, O-phospho-L-serine at 1387, O-phospho-L-serine at 1423, O-phospho-L-serine at 1457, O-phospho-L-serine at 1524
  K6PolyUb,p-5S-BRCA1:K6PolyUb,p-2T-BARD1 = complex of K6PolyUb,p-T714,T734-BARD1, K6PolyUb,p-5S-BRCA1
  K6PolyUb,p-T714,T734-BARD1: with ubiquitinylated lysine, O-phospho-L-threonine at 714, O-phospho-L-threonine at 734
  K6PolyUb,p-5S-BRCA1: with O-phospho-L-serine at 988, O-phospho-L-serine at 1387, O-phospho-L-serine at 1423, O-phospho-L-serine at 1457, O-phospho-L-serine at 1524, ubiquitinylated lysine
  p-S327,T847,T859-RBBP8 homotetramer = complex of 4 p-S327,T847,T859-RBBP8
  p-S327,T847,T859-RBBP8: with O-phospho-L-serine at 327, O-phospho-L-threonine at 847, O-phospho-L-threonine at 859
  SEM1:p-T3387-BRCA2:p-T309-RAD51 complex = complex of p-T3387-BRCA2:SEM1, 6 p-T309-RAD51
  p-T3387-BRCA2:SEM1 = complex of p-T3387-BRCA2, SEM1
  p-T3387-BRCA2: with O-phospho-L-threonine at 3387
  p-T309-RAD51: with O-phospho-L-threonine at 309
  p-MRN = complex of MRE11A, p-S343-NBN, RAD50
  p-S343-NBN: with O-phospho-L-serine at 343
  EXO1,DNA2:BLM,WRN = any of DNA2:BLM:TOP3A:RMI1:RMI2, EXO1:BLM,WRN, DNA2:WRN
  DNA2:BLM:TOP3A:RMI1:RMI2 = complex of dna2 endonuclease, BTRR complex
  BTRR complex = complex of BLM, RMI2, TOP3A, RMI1
  EXO1:BLM,WRN = complex of BLM,WRN, EXO1
  BLM,WRN = any of BLM, WRN
  DNA2:WRN = complex of dna2 endonuclease, WRN
  p-S1981,Ac-K3016-ATM: with O-phospho-L-serine at 1981, N6-acetyl-L-lysine at 3016
  BCDX2 complex = complex of RAD51D, XRCC2, RAD51C, RAD51B
  CX3 complex = complex of RAD51C, XRCC3
Evidence (PubMed): 18957201, 22593209
Follows, from another pathway: D-loop extension by DNA polymerases (in HDR through Homologous Recombination (HRR))
Next: step 2

(2) Gap-filling DNA synthesis in SDSA
ss-gap-reannealed DNA => Double Strand DNA
Compartment: nucleoplasm
After synthesis-dependent strand annealing (SDSA), the reannealed DNA molecule contains a single strand nick (SSB) in the newly synthesized strand, between the 3' end of the newly added stretch of nucleotides and the resected 5' end of the strand. In addition, the complementary strand contains a gap created by resection that was not filled during DNA repair synthesis. Additional DNA synthesis occurs to fill in this remaining single-strand gap present in the reannealed DNA duplex. SSBs between newly added stretches of nucleotides and resected 5' ends need to be closed by DNA ligases. The identity of DNA polymerase(s) and DNA ligase(s) involved in the completion of DNA double-strand break repair through SDSA is not known. RTEL1 DNA helicase, which resolves D-loops in SDSA, binds PCNA and may promote DNA synthesis after reannealing (Vannier et al. 2013). DNA polymerase alpha is implicated in late steps of DNA repair synthesis (Levy et al. 2009), but other PCNA-bound DNA polymerases may also be involved. LIG1, as well as LIG3 in complex with XRCC1, may act to ligate SSBs (Fan et al. 2004, Mortusewicz et al. 2006, Mortusewicz et al. 2007, Puebla-Osorio et al. 2006).
Evidence (PubMed): 16855289, 24115439, 19305001, 16648486, 15107487, 17880707

Participating genes (27): ATM, BARD1, BLM, BRCA1, BRCA2, BRIP1, DNA2, EXO1, KAT5, MRE11, NBN, PALB2, RAD50, RAD51, RAD51AP1, RAD51B, RAD51C, RAD51D, RBBP8, RMI1, RMI2, RTEL1, SEM1, TOP3A, WRN, XRCC2, XRCC3